Published model iCR744: Tetrahydramethanopterin Biosynthesis
Organism: an organism that the file does not name
1 reaction and 1 gene.
The model file names no subsystems; reactions are grouped by the subsystem or pathway that their identifiers have in BiGG, VMH, KEGG or MetaCyc, so a group may be only a fragment of its pathway.

reaction | equation | compartment | EC | gene rule | PMID
dihydropteroate synthase | 2ahhmd + 4abz → dhpt + ppi | cytoplasm | - | Rfer_2012 | -